iAM_Pv461: Citric Acid Cycle
Organism: Plasmodium vivax Sal-1
9 reactions and 17 genes.
The model file names no subsystems; reactions are grouped by the subsystem or pathway that their identifiers have in BiGG, VMH, KEGG or MetaCyc, so a group may be only a fragment of its pathway.

1. Fumarase  mitochondrial (FUMm), EC 4.2.1.2
   Fumarate + H2O <-> L-Malate  (mitochondria)
   Genes: PVX_099805

2. Malate dehydrogenase (MDH), EC 1.1.1.37, 1.1.1.299
   L-Malate + NAD+ <-> H+ + NADH + Oxaloacetate  (cytosol)
   Genes: PVX_114050 or PVX_116630

3. Citrate synthase (CSm), EC 2.3.3.16, 2.3.3.1, 2.3.3.3
   Acetyl-CoA + H2O + Oxaloacetate <-> Citrate + CoA + H+  (mitochondria)
   Genes: PVX_111595 or PVX_224290 or PVX_228290 or PVX_113617

4. Isocitrate dehydrogenase  NADP (ICDHym), EC 1.1.1.42
   Isocitrate + NADP+ <-> 2-Oxoglutarate + CO2 + NADPH  (mitochondria)
   Genes: PVX_083185

5. 2-oxoglutarate dehydrogenase (AKGDm), EC 1.2.1.52, 2.3.1.61, 1.8.1.4, 1.2.4.2
   2-Oxoglutarate + CoA + NAD+ -> CO2 + NADH + Succinyl-CoA  (mitochondria)
   Genes: (PVX_089325 or PVX_122460) and PVX_122850 and (PVX_089610 or PVX_100555)

6. Succinyl-CoA ligase (GDP-forming) (SUCOAS1m), EC 6.2.1.4
   CoA + GTP + Succinate <-> GDP + Phosphate + Succinyl-CoA  (mitochondria)
   Genes: (PVX_084660 or PVX_084960) and PVX_091100

7. Succinate  CoA ligase  ADP forming (SUCOASm), EC 6.2.1.5
   ATP + CoA + Succinate <-> ADP + Phosphate + Succinyl-CoA  (mitochondria)
   Genes: (PVX_084660 or PVX_084960) and PVX_091100

8. Aconitase (half-reaction A, Citrate hydro-lyase) (ACONTa), EC 4.2.1.3
   Citrate <-> Cis-Aconitate + H2O  (cytosol)
   Genes: PVX_083005

9. Aconitase (half-reaction B, Isocitrate hydro-lyase) (ACONTb), EC 4.2.1.3
   Cis-Aconitate + H2O <-> Isocitrate  (cytosol)
   Genes: PVX_083005

Genes: PVX_099805, PVX_114050, PVX_116630, PVX_089325, PVX_122460, PVX_122850, PVX_089610, PVX_100555, PVX_111595, PVX_224290, PVX_228290, PVX_113617, PVX_083185, PVX_084660, PVX_084960, PVX_091100, PVX_083005